HOXA9
Organism: Homo sapiens

Complexes listed under this subunit:
1. SMAD6-HOXA9 complex: SMAD6, HOXA9 [CORUM, Compleat; PMID 10722652]